Organism: Homo sapiens
Modification: acetylation

Substrates and sites (the sources may list a subunit or partner of the modifying enzyme):
1. MDH1: Arg230 [SIGNOR; PMID 27840030]

Enzyme: CARM1
Protein name: Histone-arginine methyltransferase CARM1